Curated chemical-gene interactions, Comparative Toxicogenomics Database
Organism: Mus musculus

Effects on cell and tissue processes:
- the compound inhibits the reaction [[Warfarin co-treated with Vitamin K 1] results in decreased cell population proliferation], in Blood Vessels, Muscle Cells (PMID 23990204)

Compound: Vitamin K 2 (MeSH D024482)
